CDC23 (cell division cycle 23 homolog (S. cerevisiae))
Signalling relations curated in SPIKE. Organism: Homo sapiens.

- Member of: APC/C (complex)
- Interacts with: TSC22D4 (IP) [PMID 16189514, 16713569]; RAD54B (IP) [PMID 16189514]; RBPMS (IP) [PMID 16189514, 16713569]; MED19 (Y2H) [PMID 17145710]; CDC27 (Y2H) [PMID 17145710]